GPBP1L1 (GC-rich promoter binding protein 1-like 1)
Signalling relations curated in SPIKE. Organism: Homo sapiens.

Interacts with: EWSR1 (Y2H) [PMID 16189514, 17145710]; PLEKHF2 (Y2H) [PMID 16189514, 17145710]; INTS6 (Y2H) [PMID 16189514]; EIF3E (Y2H) [PMID 16189514, 17145710]